Nadolol Action Pathway
Source: PathBank, through Pathway Commons. Organism: Homo sapiens.
The pairs below are inferred automatically from reactions and complexes. Any citations are for those, not for the pair itself.

Binary relations derived from the pathway's reactions:
Each of ABCC8, ABCC9, KCNA5, KCND3, KCNE1, KCNE2, KCNH2, KCNIP2, KCNJ11, KCNJ2, KCNJ3, KCNJ4, KCNJ5, KCNJ8, KCNK1, KCNQ1 catalyses a step that precedes the step catalysed by ATP1A1, ATP1A2, ATP1A3, ATP1A4, ATP1B1, ATP1B2, ATP1B3, FXYD2 [PMID 2430951, 2477373, 2559024, 2838329, 8798450, 8918259 and 64 more]; HCN4.
Each of ALG10B, SNTA1, SNTB1, SNTB2 catalyses a step that precedes the step catalysed by ATP1A1, ATP1A2, ATP1A3, ATP1A4, ATP1B1, ATP1B2, ATP1B3, FXYD2, HCN4.
Each of ATP1A1, ATP1A2, ATP1A3, ATP1A4, ATP1B1, ATP1B2, ATP1B3, FXYD2 catalyses a step that precedes the step catalysed by ABCC8, ABCC9, KCNA5, KCND3, KCNE1, KCNE2, KCNH2, KCNIP2, KCNJ11, KCNJ2, KCNJ3, KCNJ4, KCNJ5, KCNJ8, KCNK1, KCNQ1 [PMID 2430951, 2477373, 2559024, 2838329, 8798450, 8918259 and 64 more]; ALG10B, SNTA1, SNTB1, SNTB2; DLG1, SCN5A, SCNN1A, SCNN1B, SCNN1D, SCNN1G [PMID 1309946, 1325650, 2430951, 2477373, 2559024, 2838329 and 51 more]; SLC8A1 [PMID 1374913, 2430951, 2477373, 2559024, 2838329, 8021246 and 12 more].
Each of CACNA1C, CACNA2D2, CACNB1, TRPV5 catalyses a step that precedes the step catalysed by RYR2; SLC8A1 [PMID 1309948, 1374913, 2457808, 2844759, 5961668, 6218823 and 54 more].
Each of CACNA1G, CACNA1H catalyses a step that precedes the step catalysed by RYR2, SLC8A1.
Each of DLG1, SCN5A, SCNN1A, SCNN1B, SCNN1D, SCNN1G catalyses a step that precedes the step catalysed by ATP1A1, ATP1A2, ATP1A3, ATP1A4, ATP1B1, ATP1B2, ATP1B3, FXYD2 [PMID 1309946, 1325650, 2430951, 2477373, 2559024, 2838329 and 51 more]; HCN4.
HCN4 catalyses a step that precedes the step catalysed by ABCC8, ALG10B, DLG1, KCNA5, KCND3, KCNE1, KCNE2, KCNH2, KCNIP2, KCNJ2, KCNJ3, KCNJ4, KCNJ5, KCNJ8, KCNK1, KCNQ1, SCN5A, SCNN1A, SCNN1B, SCNN1D, SCNN1G, SLC8A1, SNTA1, SNTB1, SNTB2; ABCC9, KCNJ11 [PMID 9023774, 9230439, 9452476, 9831708, 10025409, 10219239 and 55 more].
SLC8A1 catalyses a step that precedes the step catalysed by ATP1A1, ATP1A2, ATP1A3, ATP1A4, ATP1B1, ATP1B2, ATP1B3, FXYD2 [PMID 1374913, 2430951, 2477373, 2559024, 2838329, 8021246 and 12 more]; CACNA1C, CACNA2D2, CACNB1, TRPV5 [PMID 1309948, 1374913, 2457808, 2844759, 5961668, 6218823 and 54 more]; CACNA1G, CACNA1H, HCN4.
Each of ABCC8, ABCC9, KCNA5, KCND3, KCNE1, KCNE2, KCNH2, KCNIP2, KCNJ11, KCNJ2, KCNJ3, KCNJ4, KCNJ5, KCNJ8, KCNK1, KCNQ1 controls transport of the chemical potassium(1+) [PMID 9023774, 9230439, 9452476, 9831708, 10025409, 10219239 and 51 more].
Each of ALG10B, DLG1 controls transport of the chemical potassium(1+).
Each of ATP1A1, ATP1A2, ATP1A3, ATP1A4, ATP1B1, ATP1B2, ATP1B3 controls transport of the chemical sodium(1+) [PMID 2430951, 2477373, 2559024, 2838329, 8798450, 8918259 and 7 more]; potassium(1+) [PMID 2430951, 2477373, 2559024, 2838329, 8798450, 8833915 and 10 more].
Each of CACNA1C, CACNA2D2 controls transport of the chemical calcium(2+) [PMID 1309948, 2457808, 2844759, 5961668, 6218823, 7641683 and 63 more].
Each of CACNA1G, CACNA1H controls transport of the chemical calcium(2+).
Each of CACNB1, TRPV5 controls transport of the chemical calcium(2+) [PMID 1309948, 2457808, 2844759, 5961668, 6218823, 8107964 and 49 more].
FXYD2 controls transport of the chemical potassium(1+), sodium(1+) [PMID 2430951, 2477373, 2559024, 2838329, 8798450, 8918259 and 7 more].
HCN4 controls transport of the chemical sodium(1+); potassium(1+) [PMID 9023774, 9230439, 9452476, 9831708, 10025409, 10219239 and 51 more].
RYR2 controls transport of the chemical calcium(2+) [PMID 2298749, 2321095, 2536303, 7588753, 8809036, 9395096 and 10 more].
Each of SCN5A, SCNN1A, SCNN1B, SCNN1D, SCNN1G controls transport of the chemical sodium(1+) [PMID 1309946, 1325650, 7720699, 8626462, 8987816, 9037075 and 38 more].
SLC8A1 controls transport of the chemical calcium(2+), sodium(1+) [PMID 1374913, 8021246, 12406570, 20298697, 26421717].
Each of SNTA1, SNTB1, SNTB2 controls transport of the chemical sodium(1+).
Found in complexes with one another: ATP1A1, ATP1A2, ATP1A3, ATP1A4, ATP1B1, ATP1B2, ATP1B3, FXYD2 [PMID 14681455, 18075585, 19542013, 21228272, 25772291, 35803952 and 1 more].
Found in complexes with one another: ABCC8, ABCC9, KCNJ11, KCNJ8 [PMID 9182806, 9382894, 9488482, 9831708, 10194514, 14681455 and 6 more].
Found in complexes with one another: SCN5A, SNTA1, SNTB1, SNTB2 [PMID 14681455, 19899002, 29068540].
Found in complexes with one another: ALG10B, KCNE2, KCNH2 [PMID 10219239, 14681455].
Found in complexes with one another: CACNA1C, CACNA2D2, CACNB1.
Found in complexes with one another: CACNA1G, CACNA1H.
Found in complexes with one another: DLG1, KCNA5.
Found in complexes with one another: KCND3, KCNIP2.
Found in complexes with one another: KCNE1, KCNQ1 [PMID 12623297, 14681455, 20974964, 25037568].
Found in complexes with one another: KCNJ2, KCNJ4.
Found in complexes with one another: KCNJ3, KCNJ5 [PMID 9478984, 9765280, 14681455].
Found in complexes with one another: TPM1, TPM2.

Genes (45): ABCC8, ABCC9, ALG10B, ATP1A1, ATP1A2, ATP1A3, ATP1A4, ATP1B1, ATP1B2, ATP1B3, CACNA1C, CACNA1G, CACNA1H, CACNA2D2, CACNB1, DLG1, FXYD2, HCN4, KCNA5, KCND3, KCNE1, KCNE2, KCNH2, KCNIP2, KCNJ11, KCNJ2, KCNJ3, KCNJ4, KCNJ5, KCNJ8, KCNK1, KCNQ1, RYR2, SCN5A, SCNN1A, SCNN1B, SCNN1D, SCNN1G, SLC8A1, SNTA1, SNTB1, SNTB2, TPM1, TPM2, TRPV5
Small molecules (3): calcium(2+); potassium(1+); sodium(1+)